# HUWE1
Organism: Homo sapiens
Identifier: Q7Z6Z7
Protein name: E3 ubiquitin-protein ligase HUWE1

Regulation collected from pathway and interaction resources:
1. CDKN2A (Tumor suppressor ARF) inhibits HUWE1 [HINT, HPRD, IntAct, SPIKE; PMID 15989956, 26212014, 26496610, 16915296, 17145710]
2. CDKN2A (Cyclin-dependent kinase inhibitor 2A) inhibits HUWE1 [HINT, HPRD, IntAct, SPIKE; PMID 15989956, 26212014, 26496610, 16915296, 17145710]
3. ATM (Serine-protein kinase ATM) acts on HUWE1 [BioGRID, HPRD, PhosphoSite, SPIKE, iPTMnet, phosphoELM; PMID 22213803, 17525332]
4. AMBRA1 (Activating molecule in BECN1-regulated autophagy protein 1) activates HUWE1 [KEGG, SIGNOR; PMID 30217973]
5. ATR (Serine/threonine-protein kinase ATR) acts on HUWE1 [HPRD, PhosphoSite, SPIKE, iPTMnet; PMID 18077418]
6. BIRC6+RPS27A complex activates HUWE1 [SIGNOR; PMID 34199813]
7. BIRC6+UBA52 complex activates HUWE1 [SIGNOR; PMID 34199813]
8. BIRC6+UBB complex activates HUWE1 [SIGNOR; PMID 34199813]
9. BIRC6+UBC complex activates HUWE1 [SIGNOR; PMID 34199813]
10. RPS27A+UBE2A complex activates HUWE1 [SIGNOR; PMID 34199813]
11. RPS27A+UBE2B complex activates HUWE1 [SIGNOR; PMID 34199813]
12. RPS27A+UBE2C complex activates HUWE1 [SIGNOR; PMID 34199813]
13. RPS27A+UBE2D1 complex activates HUWE1 [SIGNOR; PMID 34199813]
14. RPS27A+UBE2D2 complex activates HUWE1 [SIGNOR; PMID 34199813]
15. RPS27A+UBE2D3 complex activates HUWE1 [SIGNOR; PMID 34199813]
16. RPS27A+UBE2D4 complex activates HUWE1 [SIGNOR; PMID 34199813]
17. RPS27A+UBE2E1 complex activates HUWE1 [SIGNOR; PMID 34199813]
18. RPS27A+UBE2E2 complex activates HUWE1 [SIGNOR; PMID 34199813]
19. RPS27A+UBE2E3 complex activates HUWE1 [SIGNOR; PMID 34199813]
20. RPS27A+UBE2G1 complex activates HUWE1 [SIGNOR; PMID 34199813]
21. RPS27A+UBE2G2 complex activates HUWE1 [SIGNOR; PMID 34199813]
22. RPS27A+UBE2H complex activates HUWE1 [SIGNOR; PMID 34199813]
23. RPS27A+UBE2I complex activates HUWE1 [SIGNOR; PMID 34199813]
24. RPS27A+UBE2J1 complex activates HUWE1 [SIGNOR; PMID 34199813]
25. RPS27A+UBE2J2 complex activates HUWE1 [SIGNOR; PMID 34199813]
26. RPS27A+UBE2K complex activates HUWE1 [SIGNOR; PMID 34199813]
27. RPS27A+UBE2L3 complex activates HUWE1 [SIGNOR; PMID 34199813]
28. RPS27A+UBE2L5 complex activates HUWE1 [SIGNOR; PMID 34199813]
29. RPS27A+UBE2L6 complex activates HUWE1 [SIGNOR; PMID 34199813]
30. RPS27A+UBE2M complex activates HUWE1 [SIGNOR; PMID 34199813]
31. RPS27A+UBE2N complex activates HUWE1 [SIGNOR; PMID 34199813]
32. RPS27A+UBE2NL complex activates HUWE1 [SIGNOR; PMID 34199813]
33. RPS27A+UBE2Q1 complex activates HUWE1 [SIGNOR; PMID 34199813]
34. RPS27A+UBE2Q2 complex activates HUWE1 [SIGNOR; PMID 34199813]
35. RPS27A+UBE2R2 complex activates HUWE1 [SIGNOR; PMID 34199813]
36. RPS27A+UBE2S complex activates HUWE1 [SIGNOR; PMID 34199813]
37. RPS27A+UBE2T complex activates HUWE1 [SIGNOR; PMID 34199813]
38. RPS27A+UBE2U complex activates HUWE1 [SIGNOR; PMID 34199813]
39. RPS27A+UBE2V1 complex activates HUWE1 [SIGNOR; PMID 34199813]
40. RPS27A+UBE2V2 complex activates HUWE1 [SIGNOR; PMID 34199813]
41. RPS27A+UBE2W complex activates HUWE1 [SIGNOR; PMID 34199813]
42. RPS27A+UBE2Z complex activates HUWE1 [SIGNOR; PMID 34199813]
43. UBA52+UBE2A complex activates HUWE1 [SIGNOR; PMID 34199813]
44. UBA52+UBE2B complex activates HUWE1 [SIGNOR; PMID 34199813]
45. UBA52+UBE2C complex activates HUWE1 [SIGNOR; PMID 34199813]
46. UBA52+UBE2D1 complex activates HUWE1 [SIGNOR; PMID 34199813]
47. UBA52+UBE2D2 complex activates HUWE1 [SIGNOR; PMID 34199813]
48. UBA52+UBE2D3 complex activates HUWE1 [SIGNOR; PMID 34199813]
49. UBA52+UBE2D4 complex activates HUWE1 [SIGNOR; PMID 34199813]
50. UBA52+UBE2E1 complex activates HUWE1 [SIGNOR; PMID 34199813]
51. UBA52+UBE2E2 complex activates HUWE1 [SIGNOR; PMID 34199813]
52. UBA52+UBE2E3 complex activates HUWE1 [SIGNOR; PMID 34199813]
53. UBA52+UBE2G1 complex activates HUWE1 [SIGNOR; PMID 34199813]
54. UBA52+UBE2G2 complex activates HUWE1 [SIGNOR; PMID 34199813]
55. UBA52+UBE2H complex activates HUWE1 [SIGNOR; PMID 34199813]
56. UBA52+UBE2I complex activates HUWE1 [SIGNOR; PMID 34199813]
57. UBA52+UBE2J1 complex activates HUWE1 [SIGNOR; PMID 34199813]
58. UBA52+UBE2J2 complex activates HUWE1 [SIGNOR; PMID 34199813]
59. UBA52+UBE2K complex activates HUWE1 [SIGNOR; PMID 34199813]
60. UBA52+UBE2L3 complex activates HUWE1 [SIGNOR; PMID 34199813]
61. UBA52+UBE2L5 complex activates HUWE1 [SIGNOR; PMID 34199813]
62. UBA52+UBE2L6 complex activates HUWE1 [SIGNOR; PMID 34199813]
63. UBA52+UBE2M complex activates HUWE1 [SIGNOR; PMID 34199813]
64. UBA52+UBE2N complex activates HUWE1 [SIGNOR; PMID 34199813]
65. UBA52+UBE2NL complex activates HUWE1 [SIGNOR; PMID 34199813]
66. UBA52+UBE2Q1 complex activates HUWE1 [SIGNOR; PMID 34199813]
67. UBA52+UBE2Q2 complex activates HUWE1 [SIGNOR; PMID 34199813]
68. UBA52+UBE2R2 complex activates HUWE1 [SIGNOR; PMID 34199813]
69. UBA52+UBE2S complex activates HUWE1 [SIGNOR; PMID 34199813]
70. UBA52+UBE2T complex activates HUWE1 [SIGNOR; PMID 34199813]
71. UBA52+UBE2U complex activates HUWE1 [SIGNOR; PMID 34199813]
72. UBA52+UBE2V1 complex activates HUWE1 [SIGNOR; PMID 34199813]
73. UBA52+UBE2V2 complex activates HUWE1 [SIGNOR; PMID 34199813]
74. UBA52+UBE2W complex activates HUWE1 [SIGNOR; PMID 34199813]
75. UBA52+UBE2Z complex activates HUWE1 [SIGNOR; PMID 34199813]
76. UBB+UBE2A complex activates HUWE1 [SIGNOR; PMID 34199813]
77. UBB+UBE2B complex activates HUWE1 [SIGNOR; PMID 34199813]
78. UBB+UBE2C complex activates HUWE1 [SIGNOR; PMID 34199813]
79. UBB+UBE2D1 complex activates HUWE1 [SIGNOR; PMID 34199813]
80. UBB+UBE2D2 complex activates HUWE1 [SIGNOR; PMID 34199813]
81. UBB+UBE2D3 complex activates HUWE1 [SIGNOR; PMID 34199813]
82. UBB+UBE2D4 complex activates HUWE1 [SIGNOR; PMID 34199813]
83. UBB+UBE2E1 complex activates HUWE1 [SIGNOR; PMID 34199813]
84. UBB+UBE2E2 complex activates HUWE1 [SIGNOR; PMID 34199813]
85. UBB+UBE2E3 complex activates HUWE1 [SIGNOR; PMID 34199813]
86. UBB+UBE2G1 complex activates HUWE1 [SIGNOR; PMID 34199813]
87. UBB+UBE2G2 complex activates HUWE1 [SIGNOR; PMID 34199813]
88. UBB+UBE2H complex activates HUWE1 [SIGNOR; PMID 34199813]
89. UBB+UBE2I complex activates HUWE1 [SIGNOR; PMID 34199813]
90. UBB+UBE2J1 complex activates HUWE1 [SIGNOR; PMID 34199813]
91. UBB+UBE2J2 complex activates HUWE1 [SIGNOR; PMID 34199813]
92. UBB+UBE2K complex activates HUWE1 [SIGNOR; PMID 34199813]
93. UBB+UBE2L3 complex activates HUWE1 [SIGNOR; PMID 34199813]
94. UBB+UBE2L5 complex activates HUWE1 [SIGNOR; PMID 34199813]
95. UBB+UBE2L6 complex activates HUWE1 [SIGNOR; PMID 34199813]
96. UBB+UBE2M complex activates HUWE1 [SIGNOR; PMID 34199813]
97. UBB+UBE2N complex activates HUWE1 [SIGNOR; PMID 34199813]
98. UBB+UBE2NL complex activates HUWE1 [SIGNOR; PMID 34199813]
99. UBB+UBE2Q1 complex activates HUWE1 [SIGNOR; PMID 34199813]
100. UBB+UBE2Q2 complex activates HUWE1 [SIGNOR; PMID 34199813]
101. UBB+UBE2R2 complex activates HUWE1 [SIGNOR; PMID 34199813]
102. UBB+UBE2S complex activates HUWE1 [SIGNOR; PMID 34199813]
103. UBB+UBE2T complex activates HUWE1 [SIGNOR; PMID 34199813]
104. UBB+UBE2U complex activates HUWE1 [SIGNOR; PMID 34199813]
105. UBB+UBE2V1 complex activates HUWE1 [SIGNOR; PMID 34199813]
106. UBB+UBE2V2 complex activates HUWE1 [SIGNOR; PMID 34199813]
107. UBB+UBE2W complex activates HUWE1 [SIGNOR; PMID 34199813]
108. UBB+UBE2Z complex activates HUWE1 [SIGNOR; PMID 34199813]
109. UBC+UBE2A complex activates HUWE1 [SIGNOR; PMID 34199813]
110. UBC+UBE2B complex activates HUWE1 [SIGNOR; PMID 34199813]
111. UBC+UBE2C complex activates HUWE1 [SIGNOR; PMID 34199813]
112. UBC+UBE2D1 complex activates HUWE1 [SIGNOR; PMID 34199813]
113. UBC+UBE2D2 complex activates HUWE1 [SIGNOR; PMID 34199813]
114. UBC+UBE2D3 complex activates HUWE1 [SIGNOR; PMID 34199813]
115. UBC+UBE2D4 complex activates HUWE1 [SIGNOR; PMID 34199813]
116. UBC+UBE2E1 complex activates HUWE1 [SIGNOR; PMID 34199813]
117. UBC+UBE2E2 complex activates HUWE1 [SIGNOR; PMID 34199813]
118. UBC+UBE2E3 complex activates HUWE1 [SIGNOR; PMID 34199813]
119. UBC+UBE2G1 complex activates HUWE1 [SIGNOR; PMID 34199813]
120. UBC+UBE2G2 complex activates HUWE1 [SIGNOR; PMID 34199813]
121. UBC+UBE2H complex activates HUWE1 [SIGNOR; PMID 34199813]
122. UBC+UBE2I complex activates HUWE1 [SIGNOR; PMID 34199813]
123. UBC+UBE2J1 complex activates HUWE1 [SIGNOR; PMID 34199813]
124. UBC+UBE2J2 complex activates HUWE1 [SIGNOR; PMID 34199813]
125. UBC+UBE2K complex activates HUWE1 [SIGNOR; PMID 34199813]
126. UBC+UBE2L3 complex activates HUWE1 [SIGNOR; PMID 34199813]
127. UBC+UBE2L5 complex activates HUWE1 [SIGNOR; PMID 34199813]
128. UBC+UBE2L6 complex activates HUWE1 [SIGNOR; PMID 34199813]
129. UBC+UBE2M complex activates HUWE1 [SIGNOR; PMID 34199813]
130. UBC+UBE2N complex activates HUWE1 [SIGNOR; PMID 34199813]
131. UBC+UBE2NL complex activates HUWE1 [SIGNOR; PMID 34199813]
132. UBC+UBE2Q1 complex activates HUWE1 [SIGNOR; PMID 34199813]
133. UBC+UBE2Q2 complex activates HUWE1 [SIGNOR; PMID 34199813]
134. UBC+UBE2R2 complex activates HUWE1 [SIGNOR; PMID 34199813]
135. UBC+UBE2S complex activates HUWE1 [SIGNOR; PMID 34199813]
136. UBC+UBE2T complex activates HUWE1 [SIGNOR; PMID 34199813]
137. UBC+UBE2U complex activates HUWE1 [SIGNOR; PMID 34199813]
138. UBC+UBE2V1 complex activates HUWE1 [SIGNOR; PMID 34199813]
139. UBC+UBE2V2 complex activates HUWE1 [SIGNOR; PMID 34199813]
140. UBC+UBE2W complex activates HUWE1 [SIGNOR; PMID 34199813]
141. UBC+UBE2Z complex activates HUWE1 [SIGNOR; PMID 34199813]
142. hsa-miR-29b targets the mRNA of HUWE1 [miRTarBase; PMID 32045877]
143. Phosphorylation at Ser927 by ATM [PhosphoSite]
144. Phosphorylation at Ser2339 by ATM [PhosphoSite]
145. Phosphorylation at Ser2391 by ATR [HPRD, PhosphoSite]
146. Phosphorylation at Ser2636 by ATM [PhosphoSite]
147. Phosphorylation at Ser3377 by ATM [HPRD, PhosphoSite]
148. Phosphorylation at Ser3695 by ATM [PhosphoSite]
149. Phosphorylation at Ser3797 by ATM [HPRD, PhosphoSite, phosphoELM]
150. Binding partners, no direction known: HUWE1 [HINT, Lit-BM-17; PMID 15989956, 20007713, 26212014, 26949039, 28193319, 28425671, 29964046, 34403242]; PCNA [BioGRID, HINT; PMID 22203964, 27146073]; UBE2D2 [BioGRID, HINT; PMID 26393420, 35032548, 40359109, 16213503, 25723849, 26949039, 29643511, 34314700]; UBE2L3 [BioGRID, HINT; PMID 34403242, 19713937, 20007713, 23652204, 25723849, 27146073, 27701804, 29643511, 29964046, 34654719, 36346691, 9575161]

Intercellular roles and location: ecm, extracellular, intracellular, transmembrane
NetPath pathways: Epidermal growth factor receptor (EGFR)